MIBiG BGC0002224: zopfiellin, deoxyscytalidin, 5-hydroxy-deoxyscytalidin, deoxyzopfiellin and 1 more

Organism: Diffractella curvata (NCBI taxon 2819868)
Biosynthetic class: PKS, Type I (ketide length 4)
Locus: MT724049.1. Evidence linking the locus to the compound: Knock-out studies [doi:10.1039/d0sc04309e]
Annotation: completeness complete, quality high.

Compounds
zopfiellin: C21H26O7, 390.1679 Da; moieties maleic anhydride, alicyclic ring; SMILES CCCC[C@@H](O)[C@]1([H])CC2=C(C(OC2=O)=O)[C@H](CCCC)CC3=C1C(OC3=O)=O; bioactivity: antifungal; structure evidence: NMR [doi:10.1039/d0sc04309e]; X-ray crystallography [doi:10.1039/d0sc04309e]; Chemical derivatisation [doi:10.1039/d0sc04309e]; Mass spectrometry [doi:10.1039/d0sc04309e]
deoxyscytalidin: C22H28O6, 388.1886 Da; moieties maleic anhydride, alicyclic ring; SMILES O=C(OC1=O)C2=C1C[C@](CCCC)([H])CC3=C(C(OC3=O)=O)C[C@H]2CCCCC; structure evidence: X-ray crystallography [doi:10.1039/d0sc04309e]; NMR [doi:10.1039/d0sc04309e]; Mass spectrometry [doi:10.1039/d0sc04309e]; database ids npatlas:NPA009648, pubchem:139585770, chebi:209790
5-hydroxy-deoxyscytalidin: C22H28O7, 404.1835 Da; moieties maleic anhydride, alicyclic ring; SMILES CCCCC[C@@H]1CC2=C(C(=O)OC2=O)[C@H](O)[C@H](CCCC)CC2=C1C(=O)OC2=O; structure evidence: X-ray crystallography [doi:10.1039/d0sc04309e]; NMR [doi:10.1039/d0sc04309e]; Mass spectrometry [doi:10.1039/d0sc04309e]; database ids npatlas:NPA031588
deoxyzopfiellin: C21H26O6, 374.1729 Da; moieties maleic anhydride, alicyclic ring; SMILES O=C(OC1=O)C2=C1C[C@@H](CCCC)C(C(OC3=O)=O)=C3CC2CCCCC; structure evidence: NMR [doi:10.1039/d0sc04309e]
5-hydroxy-deoxyscytalidin: C22H28O7, 404.1835 Da; SMILES CCCCC[C@@H]1CC2=C(C(=O)OC2=O)[C@H](O)[C@H](CCCC)CC2=C1C(=O)OC2=O; structure evidence: NMR [doi:10.1039/d0sc04309e]; database ids npatlas:NPA031588

Genes, in cluster order
ZopL9 (QTE75983.1; 281 aa, - strand): hydroxylase/desaturase, α-ketoglutarate (aKG)-dependent dioxygenase. tailoring: hydroxylation (Hydroxylase); tailoring: ring contraction
zopL8 (QTE75984.1; 265 aa, - strand): ZopL8
zopL7 (QTE75985.1; 470 aa, + strand): ZopL7
zopL6 (QTE75986.1; 515 aa, - strand): ZopL6. predicted role: transport
zopL5 (QTE75987.1; 492 aa, + strand): ZopL5
zopL4 (QTE75988.1; 263 aa, - strand): ZopL4
zopL3 (QTE75989.1; 501 aa, + strand): ZopL3. predicted role: transport
zopL2 (QTE75990.1; 186 aa, - strand): ZopL2. predicted role: biosynthetic, additional
zopL1 (QTE75991.1; 205 aa, + strand): ZopL1
ZopPKS (QTE75992.1; 2620 aa, - strand): polyketide synthase. predicted role: biosynthetic; domain order PKS_KS(Iterative-KS) - PKS_AT - PKS_DH - cMT - PKS_ER - PKS_KR - PKS_PP
zopR1 (QTE75993.1; 221 aa, - strand): ZopR1
zopR2 (QTE75994.1; 234 aa, - strand): ZopR2. domain order ECH
zopR3 (QTE75995.1; 440 aa, + strand): ZopR3
zopR4 (QTE75996.1; 483 aa, + strand): ZopR4. predicted role: biosynthetic, additional

References: doi:10.1039/d0sc04309e, doi:10.1016/s0048-3575(02)00023-8